Reaction: NAD+ + Pentan-3-ol <-> NADH + H+ + 3-Pentanone (SABIO-RK)

Macaca mulatta: alcohol dehydrogenase (EC 1.1.1.1), ADH1A (P28469). Source: Alpha-isoenzyme of alcohol dehydrogenase from monkey liver. Cloning, expression, mechanism, coenzyme, and substrate specificity (PMID 1618764).
  NAD+ + Pentan-3-ol => 3-Pentanone + H+ + NADH; tissue liver; rate law Random Bi Bi; recombinant; pH 7.3, 30 °C; kcat 0.48 s^-1, concentration(NAD+) 0.002 M, Km(Pentan-3-ol) 0.00022 M, concentration(Pentan-3-ol) 5e-05 to 0.001 M
Sulfolobus solfataricus: alcohol dehydrogenase (EC 1.1.1.1), adh (P39462). Source: A novel archaebacterial NAD+-dependent alcohol dehydrogenase. Purification and properties (PMID 3115775).
  Pentan-3-ol + NAD+ => 3-Pentanone + NADH; pH 8, 65 °C; concentration(NAD+) 0.001 M, Km(Pentan-3-ol) 0.000225 M, concentration(unknown compound) 0.0005 to 0.001 mg/ml, kcat/Km(Pentan-3-ol) 1.283e+04 M^-1 s^-1, kcat 2.917 s^-1